# ADRA2C-HSP90AB1 complex

Organism: Homo sapiens
Source: CORUM
Cell line: HEK293T cells
Purification: coimmunoprecipitation
Reference: PMID 21145921

Two features of alpha-2C-adrenergic receptor (alpha-2C-AR) intracellular trafficking were characterized in the present investigation, identification of the endoplasmic reticulum as the major site of the receptor intracellular accumulation at 37 °C and demonstration that low-temperature acts by weakening the alpha-2C-AR interactions with cytosolic HSP90 to promote the receptor transport to the cell surface (PMID: 21145921).

Subunits (2):
- ADRA2C (adrenoceptor alpha 2C): Alpha-2C adrenergic receptor
- HSP90AB1 (heat shock protein 90 alpha family class B member 1): Heat shock protein HSP 90-beta

Functions: intracellular protein transport; G protein-coupled receptor signaling pathway; adrenergic receptor signaling pathway
